Receptor: LRRC8D
Organism: Homo sapiens
Protein name: Volume-regulated anion channel subunit LRRC8D

Ligands in cell-cell communication lists:
- Arachidonic acid: listed by MEBOCOST; metabolite channel